Pathway figure: Proposed four‐module mcl‐diol synthesis pathway in P
Paper: Pseudomonas putida as a platform for medium‐chain length α,ω‐diol production: Opportunities and challenges. Chunzhe Lu, et al. Microb Biotechnol. 2024 Mar;17(3). PMC10963910, F2
Candidate Homo sapiens genes, from OCR of the figure and alias matching: ALKBH1, MAP3K8, SULT1E1, AVP, ADH1A, ADH1B, ADH1C, ADH4, ADH5, ADH6, ADH7, ADHFE1, AHR, APRT, MFAP1, ATP8A2, DECR1, FADD, LBR

Caption: The proposed four‐module mcl‐diol synthesis pathway in P. putida KT2440. Genes deleted are represented in red arrow while genes overexpressed are in green arrow. Black arrows present the native genes of P putida. Grey arrows showcase the robust PHA and rhamnolipids synthesis pathways. (A) Module a: mcl‐fatty acid supply module from glucose; (B) Module b: fatty acid reduction module; (C) Module c: monoester and diester synthesis module, and (D) Module d: diester hydrolysis module. ADH, alcohol dehydrogenase; AHR, aldehyde reductase; AlkB, alkane monooxygenase; AlkG, rubredoxin; AlkK, acyl‐CoA‐synthase; AlkL, outer membrane protein; AlkT, rubredoxin reductase; Atf1, alcohol acetyltransferase; Crc, catabolite repression control protein; Est, esterase; MmCAR, carboxylic acid reductase from Mycobacterium marinum; FadA, 3‐ketoacyl‐CoA thiolase; FadB, enoyl‐CoA hydratase/3‐hy‐droxyacyl‐CoA dehydrogenase; FadD, long‐chain fatty acyl‐CoA synthetase; FadE, acyl‐CoA dehydrogenase; G1P, D‐glucose‐1‐phosphate; G6P, D‐glucose‐6‐phosphate; HAAs, 3‐(3‐hydroxyalkanoyloxy)alkanoic acids; Hfq, RNA‐binding protein; PHA, polyhydroxyalkanoate; PhaC, PHA polymerase; PhaG, 3‐hydroxy acyl‐ACP acyl‐transferase; PhaJ, (R)‐specific enoyl‐CoA hydratase; PhaZ, PHA depolymerase; PPTase, phosphopantetheinyl transferase; RhlABC, rhamnosyltransferases; TE, thioesterase; TesA, Acyl‐CoA thioesterase I
